Pathway: L-leucine biosynthesis
Organism: Lactococcus lactis subsp. cremoris (strain MG1363)

Class: Amino-acid biosynthesis

Sub-pathway: L-leucine from 3-methyl-2-oxobutanoate
Step 2 of 4: 3-isopropylmalate dehydratase large subunit, gene leuC (llmg_1284), UniProt A2RKR3, EC 4.2.1.33
  (2R,3S)-3-isopropylmalate = (2S)-2-isopropylmalate [RHEA:32287]
  Cofactors: [4Fe-4S] cluster
  Function: Catalyzes the isomerization between 2-isopropylmalate and 3-isopropylmalate, via the formation of 2-isopropylmaleate.
  Evidence for the pathway: by sequence model
Step 2 of 4: 3-isopropylmalate dehydratase small subunit, gene leuD (llmg_1282), UniProt A2RKR1, EC 4.2.1.33
  (2R,3S)-3-isopropylmalate = (2S)-2-isopropylmalate [RHEA:32287]
  Function: Catalyzes the isomerization between 2-isopropylmalate and 3-isopropylmalate, via the formation of 2-isopropylmaleate.
  Evidence for the pathway: by sequence model
